Retinol dehydrogenase 10 (gene RDH10, UniProt Q8IZV5, HMDBP06176, locus 8q21.11)

Organism: Homo sapiens
Type: enzyme
EC: 1.1.1.300
Location: Endoplasmic reticulum membrane; Microsome membrane; Single-pass membrane protein (Potential); Single-pass membrane protein (Potential)
General function: Involved in oxidoreductase activity
Specific function: Retinol dehydrogenase with a clear preference for NADP. Converts all-trans-retinol to all-trans-retinal. Has no detectable activity towards 11-cis-retinol, 9-cis-retinol and 13-cis-retinol.
Domains: adh_short (PF00106)

Associated metabolites
NADP; NADPH; GlcCer(d18:1/20:0); Vitamin A; Retinal

Pathways
Retinol metabolism (map00830)

Gene Ontology
Biological process: in utero embryonic development; retinol metabolic process; retinal metabolic process; embryonic camera-type eye development; embryonic forelimb morphogenesis; neural crest cell development; retinoic acid biosynthetic process; visual perception; primary lung bud formation; gonad development; ear development; bud elongation involved in lung branching; metanephros development; embryonic viscerocranium morphogenesis; nose development
Cellular component: cytoplasm; endoplasmic reticulum membrane; integral to membrane
Function: oxidoreductase activity; catalytic activity; binding
Molecular function: nucleotide binding; NADP-retinol dehydrogenase activity; retinol dehydrogenase activity
Process: oxidation reduction; metabolic process

References
PMID 15489334, PMID 12975309, PMID 12407145, PMID 14596915